MNXR102310: Phosphatidate transport via ABC system (n-C18:1, periplasm)

Reaction: H(+) (MNXM1) [side 1] + ADP (MNXM40333) [side 1] + 1,2-dioctadec-11-enoyl-sn-glycerol 3-phosphate (MNXM90511) [side 2] + phosphate (MNXM9) [side 1] = ATP (MNXM3) [side 1] + 1,2-dioctadec-11-enoyl-sn-glycerol 3-phosphate (MNXM90511) [side 1] + H2O (WATER) [side 1]
Mass and charge balanced. Transport between compartments.

The same reaction in each source database:
- BiGG PA181abcpp (Phosphatidate transport via ABC system (n-C18:1, periplasm)): ADP C10H12N5O10P2 [cytosol] + H+ [cytosol] + Phosphate [cytosol] + 1,2-dioctadec-11-enoyl-sn-glycerol 3-phosphate [periplasm] = ATP C10H12N5O13P3 [cytosol] + H2O H2O [cytosol] + 1,2-dioctadec-11-enoyl-sn-glycerol 3-phosphate [cytosol]
- ModelSEED rxn09059 (phosphatidate transport via ABC system (n-C18:1, periplasm); PA181abcpp; phosphatidate transport via ABC system (n-C18:1)): H2O [inside] + ATP [inside] + 1,2-dioctadec-11-enoyl-sn-glycerol 3-phosphate [inside] = ADP [inside] + Phosphate [inside] + H+ [inside] + 1,2-dioctadec-11-enoyl-sn-glycerol 3-phosphate [outside]
